Organism: Listeria innocua serovar 6a (strain ATCC BAA-680 / CLIP 11262)

Sub-pathway: 7,8-dihydroneopterin triphosphate from GTP
Step 1 of 1: GTP cyclohydrolase 1, gene folE (lin2047), UniProt Q92A75, EC 3.5.4.16
  GTP + H2O = 7,8-dihydroneopterin 3'-triphosphate + formate + H(+) [RHEA:17473]
  Evidence for the pathway: by sequence model

Pathway: 7,8-dihydroneopterin triphosphate biosynthesis (cofactor biosynthesis) in Listeria innocua serovar 6a (strain ATCC BAA-680 / CLIP 11262).
